MNXR168067: reaction in the MetaNetX namespace

Reaction: 3-oxooctanoyl-[ACP] (MNXM1091244) + NADPH (MNXM738702) = (3R)-hydroxyoctanoyl-[ACP] (MNXM1091245) + NADP(+) (MNXM5)
Not balanced or not checked.
Compounds:
- 3-oxooctanoyl-[ACP] (MNXM1091244; rheaG:9633)
- NADPH (MNXM738702; chebi:57783), C21H26N7O17P3, charge -4, SMILES NC(=O)C1=CN([C@@H]2O[C@H](COP(=O)([O-])OP(=O)([O-])OC[C@H]3O[C@@H](N4C=NC5=C4N=CN=C5N)[C@H](OP(=O)([O-])[O-])[C@@H]3O)[C@@H](O)[C@H]2O)C=CC1
- (3R)-hydroxyoctanoyl-[ACP] (MNXM1091245; rheaG:9634)
- NADP(+) (MNXM5; chebi:58349), C21H25N7O17P3, charge -3, SMILES NC(=O)C1=CC=C[N+]([C@@H]2O[C@H](COP(=O)([O-])OP(=O)([O-])OC[C@H]3O[C@@H](N4C=NC5=C4N=CN=C5N)[C@H](OP(=O)([O-])[O-])[C@@H]3O)[C@@H](O)[C@H]2O)=C1

The same reaction in each source database:
- Rhea 41840: 3-oxooctanoyl-[ACP] + NADPH + H(+) = (3R)-hydroxyoctanoyl-[ACP] + NADP(+)
